lipid A phosphoethanolamine transferase
Rhea reaction RHEA:46896

Enzyme classification: EC 2.7.8.43, lipid A phosphoethanolamine transferase
Equation: lipid A (E. coli) + a 1,2-diacyl-sn-glycero-3-phosphoethanolamine + H(+) = lipid A hexaacyl 1-(2-aminoethyl diphosphate) (E. coli) + a 1,2-diacyl-sn-glycerol
Left side:
- lipid A (E. coli) [lipid A(4−) (E. coli)]: CHEBI:134257; formula C94H174N2O25P2, charge -4; SMILES CCCCCCCCCCCCCC(=O)O[C@H](CCCCCCCCCCC)CC(=O)O[C@@H]1[C@@H](NC(=O)C[C@@H](CCCCCCCCCCC)OC(=O)CCCCCCCCCCC)[C@H](OC[C@H]2O[C@H](OP(=O)([O-])[O-])[C@H](NC(=O)C[C@H](O)CCCCCCCCCCC)[C@@H](OC(=O)C[C@H](O)CCCCCCCCCCC)[C@@H]2O)O[C@H](CO)[C@H]1OP(=O)([O-])[O-]
- a 1,2-diacyl-sn-glycero-3-phosphoethanolamine [1,2-diacyl-sn-glycero-3-phosphoethanolamine zwitterion]: CHEBI:64612; formula C7H12NO8PR2, charge 0; SMILES [1*]C(=O)OC[C@H](COP(=O)([O-])OCC[NH3+])OC([2*])=O
- H(+) [hydron]: CHEBI:15378; formula H, charge 1; SMILES [H+]
Right side:
- lipid A hexaacyl 1-(2-aminoethyl diphosphate) (E. coli) [lipid A 1-(2-aminoethyl diphosphate)(3−)]: CHEBI:87095; formula C96H181N3O28P3, charge -3; SMILES CCCCCCCCCCCCCC(=O)O[C@H](CCCCCCCCCCC)CC(=O)O[C@@H]1[C@@H](NC(=O)C[C@@H](CCCCCCCCCCC)OC(=O)CCCCCCCCCCC)[C@H](OC[C@H]2O[C@H](OP(=O)([O-])OP(=O)([O-])OCC[NH3+])[C@H](NC(=O)C[C@H](O)CCCCCCCCCCC)[C@@H](OC(=O)C[C@H](O)CCCCCCCCCCC)[C@@H]2O)O[C@H](CO)[C@H]1OP(=O)([O-])[O-]
- a 1,2-diacyl-sn-glycerol [1,2-diacyl-sn-glycerol]: CHEBI:17815; formula C5H6O5R2, charge 0; SMILES [1*]C(=O)OC[C@H](CO)OC([2*])=O
Reaction SMILES (left to right): CCCCCCCCCCCCCC(=O)O[C@H](CCCCCCCCCCC)CC(=O)O[C@@H]1[C@@H](NC(=O)C[C@@H](CCCCCCCCCCC)OC(=O)CCCCCCCCCCC)[C@H](OC[C@H]2O[C@H](OP(=O)([O-])[O-])[C@H](NC(=O)C[C@H](O)CCCCCCCCCCC)[C@@H](OC(=O)C[C@H](O)CCCCCCCCCCC)[C@@H]2O)O[C@H](CO)[C@H]1OP(=O)([O-])[O-].[1*]C(=O)OC[C@H](COP(=O)([O-])OCC[NH3+])OC([2*])=O.[H+]>>CCCCCCCCCCCCCC(=O)O[C@H](CCCCCCCCCCC)CC(=O)O[C@@H]1[C@@H](NC(=O)C[C@@H](CCCCCCCCCCC)OC(=O)CCCCCCCCCCC)[C@H](OC[C@H]2O[C@H](OP(=O)([O-])OP(=O)([O-])OCC[NH3+])[C@H](NC(=O)C[C@H](O)CCCCCCCCCCC)[C@@H](OC(=O)C[C@H](O)CCCCCCCCCCC)[C@@H]2O)O[C@H](CO)[C@H]1OP(=O)([O-])[O-].[1*]C(=O)OC[C@H](CO)OC([2*])=O
Status: approved, chemically balanced.
Cross-references: MetaCyc RXN-16283; KEGG R11555
Specific form of: lipid A + a 1,2-diacyl-sn-glycero-3-phosphoethanolamine + H(+) = lipid A 1-(2-aminoethyl diphosphate) + a 1,2-diacyl-sn-glycerol (RHEA:51744)

Literature: PMID:23192031, PMID:23810904, PMID:20384697, PMID:20194750, PMID:15489235
